MNXR99879: Glycerol 3 phosphate dehydrogenase menaquinone 7

Reaction: menaquinol-7 (MNXM12233) + dihydroxyacetone phosphate (MNXM77) = menaquinone-7 (MNXM12236) + sn-glycerol 3-phosphate (MNXM66)
Mass and charge balanced.
Compounds:
- menaquinol-7 (MNXM12233; chebi:64834), C46H66O2, charge 0, SMILES CC(C)=CCC/C(C)=C/CC/C(C)=C/CC/C(C)=C/CC/C(C)=C/CC/C(C)=C/CC/C(C)=C/CC1=C(C)C(O)=C2C=CC=CC2=C1O
- dihydroxyacetone phosphate (MNXM77; chebi:57642), C3H5O6P, charge -2, SMILES O=C(CO)COP(=O)([O-])[O-]
- menaquinone-7 (MNXM12236; chebi:44245), C46H64O2, charge 0, SMILES CC(C)=CCC/C(C)=C/CC/C(C)=C/CC/C(C)=C/CC/C(C)=C/CC/C(C)=C/CC/C(C)=C/CC1=C(C)C(=O)C2=CC=CC=C2C1=O
- sn-glycerol 3-phosphate (MNXM66; chebi:57597), C3H7O6P, charge -2, SMILES O=P([O-])([O-])OC[C@H](O)CO

The same reaction in each source database:
- BiGG G3PD4 (Glycerol 3 phosphate dehydrogenase menaquinone 7): Dihydroxyacetone phosphate + Menaquinol 7 C46H66O2 = Glycerol 3-phosphate + Menaquinone 7 C46H64O2
